Loperamide
Rattus norvegicus, Comparative Toxicogenomics Database, MeSH D008139

Loperamide results in increased secretion of protein:
- Got1, Tnni3 (PMID 30597669)

Loperamide results in decreased expression of protein:
- Cat (PMID 30597669)

Interactions in context:
- Loperamide results in increased secretion of [CKM protein binds to CKB protein] (PMID 30597669)

Effects on cell and tissue processes:
- Loperamide results in decreased chlorinated hydrocarbon catabolic process, in Microsomes, Liver (PMID 28647665)
- [Loperamide results in decreased chlorinated hydrocarbon catabolic process] which results in decreased hydrolysis of Fluorescent Dyes, in Microsomes, Liver (PMID 28647665)
- Loperamide results in increased DNA catabolic process, endonucleolytic, in Heart (PMID 30597669)
- Loperamide results in decreased glutathione derivative biosynthetic process, in Heart (PMID 30597669)
- Loperamide results in increased glutathione metabolic process, in Heart (PMID 30597669)
- [Loperamide results in increased glutathione metabolic process] which results in decreased abundance of Glutathione, in Heart (PMID 30597669)
- Loperamide results in increased lipid oxidation, in Heart (PMID 30597669)
- [Loperamide results in increased lipid oxidation] which results in increased abundance of Malondialdehyde, in Heart (PMID 30597669)
- Loperamide affects negative regulation of superoxide dismutase activity, in Heart (PMID 30597669)
- Loperamide affects positive regulation of nitric oxide biosynthetic process, in Serum (PMID 30597669)
- Loperamide inhibits the reaction [Acetylcholine results in increased positive regulation of small intestine smooth muscle contraction], in Ileum (PMID 24459472)
- Loperamide inhibits the reaction [Potassium Chloride results in increased positive regulation of small intestine smooth muscle contraction], in Ileum (PMID 24459472)
- Loperamide results in increased protein oxidation, in Heart (PMID 30597669)
- Loperamide affects regulation of homocysteine metabolic process, in Serum (PMID 30597669)
- [Loperamide affects regulation of homocysteine metabolic process] which results in increased abundance of Homocysteine, in Serum (PMID 30597669)
- [Axitinib results in decreased xenobiotic metabolic process] which results in decreased metabolism of Loperamide, in Microsomes, Liver (PMID 31299239)
- [Axitinib results in decreased xenobiotic metabolic process] which results in increased abundance of Loperamide, in Plasma (PMID 31299239)
